Events in order:
1. Molecular initiating event: Increase, Mitochondrial dysfunction [cellular level]
2. Key event: Urothelial cell injury/death [cellular level]
3. Key event: Increase, Regenerative cell proliferation (urothelial cells) [cellular level]
4. Key event: Increase, Hyperplasia (urothelial) [cellular level]
5. Adverse outcome: Urothelial Tumor [organ level]

Causal links:
- Increase, Mitochondrial dysfunction leads to Urothelial cell injury/death (adjacent)
- Urothelial cell injury/death leads to Increase, Regenerative cell proliferation (urothelial cells) (adjacent)
- Increase, Regenerative cell proliferation (urothelial cells) leads to Increase, Hyperplasia (urothelial) (adjacent)
- Increase, Hyperplasia (urothelial) leads to Urothelial Tumor (adjacent)

Prototypical stressors: Diuron (CAS 330-54-1); DCA; DCPMU

Taxa (evidence): rat
Sex: Male

Name: AOP for urothelial carcinogenesis due to chemical cytotoxicity by mitochondrial impairment
Adverse outcome pathway 335, AOP-Wiki. Short name: Chemical cytotoxicity leading to urothelial carcinogenesis

Abstract:
We are proposing an AOP framework for urothelial cytotoxicity followed by regenerative hyperplasia and the development of benign and malignant proliferative lesions after long-term chemical exposure. In addition, we suggest direct mitochondrial dysfunction process as one of the possible Molecular Initiating Event (MIE) for this AOP. Our lab has a long experience with urothelial toxicity resulting from exposure to the herbicide diuron. Currently, we are adopting in vitro approaches using human bladder cells (1T1) exposed to diuron and its metabolites to confirm the mitochondrial damage and to identify the intracellular pathways that are compromised after exposure. We suggest that the mitochondrial impairment in urothelial cells leads to urothelial injury/death followed by regenerative cell proliferation and hyperplasia, culminating in urothelial tumors.

References:
Fava RM, Ferragut Cardoso AP, da Rocha MS, Nascimento E Pontes MG, de Camargo JL, de Oliveira ML. Evaluation of early changes induced by diuron in the rat urinary bladder using different processing methods for scanning electron microscopy. Toxicology. 3;333:100-6. 2015.
Ihlaseh-Catalano SM, Bailey KA, Cardoso AP, Ren H, Fry RC, de Camargo JL, Wolf DC. Dose and temporal effects on gene expression profiles of urothelial cells from rats exposed to diuron. Toxicology. 5;325:21-30. 2014
Da Rocha MS, Arnold LL, De Oliveira ML, Catalano SM, Cardoso AP, Pontes MG, Ferrucio B, Dodmane PR, Cohen SM, De Camargo JL. Diuron-induced rat urinary bladder carcinogenesis: mode of action and human relevance evaluations using the International Programme on Chemical Safety framework. Crit Rev Toxicol. 44(5):393-406. 2014.
Da Rocha MS, Arnold LL, Dodmane PR, Pennington KL, Qiu F, De Camargo JL, Cohen SM. Diuron metabolites and urothelial cytotoxicity: in vivo, in vitro and molecular approaches. Toxicology. 15;314(2-3):238-46. 2013.
Cardoso AP, Ihlaseh Catalano SM, da Rocha MS, Nascimento E Pontes MG, de Camargo JL, de Oliveira ML. Dose-response of diuron [3-(3,4-dichlorophenyl)-1,1-dimethylurea] in the urothelial mucosa of Wistar rats. Toxicology. 4;312:1-5. 2013.
Da Rocha MS, Arnold LL, Pennington KL, Muirhead D, Dodmane PR, Anwar MM, Battalora M, De Camargo JL, Cohen SM. Diuron-induced rat bladder epithelial cytotoxicity. Toxicol Sci. 130(2):281-8. 2012.
Ihlaseh SM, Bailey KA, Hester SD, Jones C, Ren H, Cardoso AP, Oliveira ML, Wolf DC, de Camargo JL. Transcriptional profile of diuron-induced toxicity on the urinary bladder of male Wistar rats to inform mode of action. Toxicol Sci.122(2):330-8. 2011.
da Rocha MS, Nascimento MG, Cardoso AP, de Lima PL, Zelandi EA, de Camargo JL, de Oliveira ML. Cytotoxicity and regenerative proliferation as the mode of action for diuron-induced urothelial carcinogenesis in the rat. Toxicol Sci. 113(1):37-44. 2010.
Nascimento MG, de Oliveira ML, Lima AS, de Camargo JL. Effects of Diuron [3-(3,4-dichlorophenyl)-1,1-dimethylurea] on the urinary bladder of male Wistar rats. Toxicology. 5;224(1-2):66-73. 2006.
Thania Rios Rossi Lima, Estela de Oliveira Lima, Jeany Delafiori, Rodrigo Ramos Catharino, João Lauro Viana de Camargo & Lílian Cristina Pereira (2022) Molecular signatures associated with diuron exposure on rat urothelial mitochondria, Toxicology Mechanisms and Methods, DOI: 10.1080/15376516.2022.2062271.